MNXR121214: N-terminal amino-acid N(alpha)-acetyltransferase NatA

Reaction: glycyl group + acetyl-CoA = N-terminal N(alpha)-acetylglycine residue + CoA
Not balanced or not checked.
Compounds:
- glycyl group (MNXM105413; chebi:46740), C2H4NO*, charge 0, SMILES [*]C(=O)CN
- acetyl-CoA (MNXM1104266; chebi:57288), C23H34N7O17P3S, charge -4, SMILES CC(=O)SCCNC(=O)CCNC(=O)[C@H](O)C(C)(C)COP(=O)([O-])OP(=O)([O-])OC[C@H]1O[C@@H](N2C=NC3=C2N=CN=C3N)[C@H](O)[C@@H]1OP(=O)([O-])[O-]
- N-terminal N(alpha)-acetylglycine residue (MNXM163514; chebi:133369), C4H6NO2*, charge 0, SMILES [*]C(=O)CNC(C)=O
- CoA (MNXM727276; chebi:57287), C21H32N7O16P3S, charge -4, SMILES CC(C)(COP(=O)([O-])OP(=O)([O-])OC[C@H]1O[C@@H](N2C=NC3=C2N=CN=C3N)[C@H](O)[C@@H]1OP(=O)([O-])[O-])[C@@H](O)C(=O)NCCC(=O)NCCS
EC numbers: 2.3.1.255 (N-terminal amino-acid N(alpha)-acetyltransferase NatA)

The same reaction in each source database:
- MetaCyc RXN-17862: acetyl-CoA + an N-terminal glycyl-[protein] => an N-terminal Nalpha-acetyl-glycyl-[protein] + coenzyme A + H+
